Organism: Escherichia coli O157:H7 (strain EC4115 / EHEC)

Member: 3-phenylpropionate-dihydrodiol/cinnamic acid-dihydrodiol dehydrogenase, gene hcaB (ECH74115_3773), UniProt B5Z114, EC 1.3.1.87
  3-(cis-5,6-dihydroxycyclohexa-1,3-dien-1-yl)propanoate + NAD(+) = 3-(2,3-dihydroxyphenyl)propanoate + NADH + H(+) [RHEA:25062]
  (2E)-3-(cis-5,6-dihydroxycyclohexa-1,3-dien-1-yl)prop-2-enoate + NAD(+) = (2E)-3-(2,3-dihydroxyphenyl)prop-2-enoate + NADH + H(+) [RHEA:25066]
  Evidence for the pathway: by sequence model
Member: 3-phenylpropionate/cinnamic acid dioxygenase ferredoxin--NAD(+) reductase component, gene hcaD (ECH74115_3774), UniProt B5Z115, EC 1.18.1.3
  2 reduced [2Fe-2S]-[ferredoxin] + NAD(+) + H(+) = 2 oxidized [2Fe-2S]-[ferredoxin] + NADH [RHEA:16521]
  Cofactors: FAD
  Evidence for the pathway: by sequence model
Member: 3-phenylpropionate/cinnamic acid dioxygenase subunit beta, gene hcaF (ECH74115_3771), UniProt B5Z112, EC 1.14.12.19
  3-phenylpropanoate + NADH + O2 + H(+) = 3-(cis-5,6-dihydroxycyclohexa-1,3-dien-1-yl)propanoate + NAD(+) [RHEA:20357]
  (E)-cinnamate + NADH + O2 + H(+) = (2E)-3-(cis-5,6-dihydroxycyclohexa-1,3-dien-1-yl)prop-2-enoate + NAD(+) [RHEA:25058]
  Evidence for the pathway: by sequence model
Member: 3-(3-hydroxy-phenyl)propionate/3-hydroxycinnamic acid hydroxylase, gene mhpA (ECH74115_0422), UniProt B5Z2Q2, EC 1.14.13.127
  3-(3-hydroxyphenyl)propanoate + NADH + O2 + H(+) = 3-(2,3-dihydroxyphenyl)propanoate + NAD(+) + H2O [RHEA:24785]
  (2E)-3-(3-hydroxyphenyl)prop-2-enoate + NADH + O2 + H(+) = (2E)-3-(2,3-dihydroxyphenyl)prop-2-enoate + NAD(+) + H2O [RHEA:27846]
  Cofactors: FAD
  Evidence for the pathway: by sequence model
Member: 2,3-dihydroxyphenylpropionate/2,3-dihydroxicinnamic acid 1,2-dioxygenase, gene mhpB (ECH74115_0423), UniProt B5Z2Q3, EC 1.13.11.16
  3-(2,3-dihydroxyphenyl)propanoate + O2 = (2Z,4E)-2-hydroxy-6-oxonona-2,4-dienedioate + H(+) [RHEA:23840]
  (2E)-3-(2,3-dihydroxyphenyl)prop-2-enoate + O2 = (2Z,4E,7E)-2-hydroxy-6-oxonona-2,4,7-trienedioate + H(+) [RHEA:25054]
  Cofactors: Fe(2+)
  Evidence for the pathway: by sequence model
Member: 2-keto-4-pentenoate hydratase, gene mhpD (ECH74115_0425), UniProt B5Z2Q5, EC 4.2.1.80
  (S)-4-hydroxy-2-oxopentanoate = (2Z)-2-hydroxypenta-2,4-dienoate + H2O [RHEA:22580]
  Cofactors: a divalent metal cation
  Function: Catalyzes the conversion of 2-hydroxypentadienoic acid (enolic form of 2-oxopent-4-enoate) to 4-hydroxy-2-ketopentanoic acid.
  Evidence for the pathway: by sequence model
Member: 4-hydroxy-2-oxovalerate aldolase, gene mhpE (ECH74115_0427), UniProt B5Z2Q7, EC 4.1.3.39
  (S)-4-hydroxy-2-oxopentanoate = acetaldehyde + pyruvate [RHEA:22624]
  Evidence for the pathway: by sequence model
Member: Acetaldehyde dehydrogenase, gene mhpF (ECH74115_0426), UniProt B5Z2Q6, EC 1.2.1.10
  acetaldehyde + NAD(+) + CoA = acetyl-CoA + NADH + H(+) [RHEA:23288]
  Evidence for the pathway: by sequence model

Pathway: 3-phenylpropanoate degradation (aromatic compound metabolism) in Escherichia coli O157:H7 (strain EC4115 / EHEC).
